Variant: PDHB deficiency
KEGG variant 5162v1, Homo sapiens
Type: Loss of function
Gene: PDHB  pyruvate dehydrogenase E1 subunit beta

[Variations]
* mutations; OmimVar: 179060

[Networks]
* Citrate cycle and pyruvate metabolism (nt06031)

[Diseases]
* Pyruvate dehydrogenase E1-beta deficiency (H01998)

[References]
* Brown RM et al. Mutations in the gene for the E1beta subunit: a novel cause of pyruvate dehydrogenase deficiency. Hum Genet 115:123-7 (2004) PMID:15138885
